Organism: Homo sapiens
Category: Metabolite Pathway / Drug Action

## Description
Drotaverine is a phosphodiesterase-4 inhibitor used to alleviate gastrointestinal and genitourinary smooth muscle spasms. In these organs, smooth muscle contraction is stimulated by acetylcholine activating M3 muscarinic receptors. M3 muscarinic receptors are coupled to Gq protein, and thus, activation of this receptors triggers the Gq signaling cascade. This leads to activation of phospholipase C. Phospholipase C then converts PIP2 (Phosphatidylinositol 4,5-bisphosphate) to inositol-1,4,5-triphosphate (IP3) and diacylglycerol. IP3 stimulates IP3 receptors on the endoplasmic reticulum(ER), leading to the release of calcium into the cytosol from the ER. Calcium binds to the protein calmodulin. This calcium-calmodulin complex activates myosin light chain kinase. Myosin light chain kinase produces muscle contraction by phosphorylating myosin light chain. Diacylglycerol, the other product of M3 receptor activation, activates protein kinase C (PKC). PKC inhibits myosin light chain phosphatase. The role of myosin light chain phosphatase is to dephosphorylate the phosphorlyated myosin light chain to stop contraction. By inhibiting this enzyme, contraction is produced. cAMP can produce muscle relaxation by activating protein kinase A (PKA). PKA phosphorylates myosin light chain kinase, thereby inactivating it and preventing it’s phosphorylation of myosin light chain. This leads to an accumulation of unphosphorylated myosin light chain and ultimately, muscle relaxation. Drotaverine’s function is to inhibit phosphodiesterase 4A, the enzyme which metabolizes cAMP in smooth muscles. By inhibiting this enzyme, this causes a build up of cAMP, and therefore, contributes to decrease muscle spasms by favoring muscle relaxation.

## Proteins
Muscarinic acetylcholine receptor M3 (CHRM3, P20309); Myosin light chain kinase, smooth muscle (MYLK, Q15746); Protein kinase C alpha type (PRKCA, P17252); Inositol 1,4,5-trisphosphate receptor type 1 (ITPR1, Q14643); cAMP-specific 3',5'-cyclic phosphodiesterase 4A (PDE4A, P27815); Myosin light chain 3 (MYL3, P08590); Actin, cytoplasmic 1 (ACTB, P60709); Calmodulin-1 (CALM1, P0DP23); Phospholipase; Transporter

## Genes in the diagram
PRKACA, PRKACB, PRKAR1A, PRKACG, PRKAR1B, PRKAR2B, PRKAR2A, PPP1R14A, PPP1CB, PLCB1

## Compounds and other labels in the diagram
Acetylcholine ; Adenosine monophosphate; Calcium; diacylglycerol; Drotaverine; Hydrogen Ion; Inhibition; Inositol 1,4,5-trisphosphate; Magnesium; Manganese; Phosphatidylinositol 4,5-bisphosphate; Protein; Protein kinase A; Water

## References
PMID 29126136, PMID 17502703, PMID 12823389, PMID 20554370, PMID 6385987, PMID 7925473, PMID 12508121, PMID 3417683, PMID 3357795, PMID 2789520, PMID 3443095, PMID 3272174, PMID 15014171, PMID 11118617

Pathway: Drotaverine Action Pathway (SMP0125240)